# TPH1
Type: protein
Organism: Homo sapiens
Identifier: P17752
Protein name: Tryptophan 5-hydroxylase 1

Targets:
1. TPH1 up-regulates the quantity of 5-hydroxy-L-tryptophan (small molecule) by chemical modification. PMID 31024440
2. TPH1 down-regulates the quantity of tryptophan (small molecule) by chemical modification. PMID 31024440